MNXR95708: Alcohol dehydrogenase (methanol)

Reaction: NADH + formaldehyde + H(+) = methanol + NAD(+)
Mass and charge balanced.
EC numbers: 1.1.1.1 (alcohol dehydrogenase); 1.1.1.244 (methanol dehydrogenase)

The same reaction in each source database:
- BiGG ALCD1 (Alcohol dehydrogenase (methanol)): Formaldehyde + H+ + Nicotinamide adenine dinucleotide - reduced = Methanol + Nicotinamide adenine dinucleotide
- KEGG R00605 (methanol:NAD+ oxidoreductase): Methanol + NAD+ <=> Formaldehyde + NADH + H+
- MetaCyc METHANOL-DEHYDROGENASE-RXN: methanol + NAD+ <=> H+ + formaldehyde + NADH
- Rhea 19401: methanol + NAD(+) = formaldehyde + NADH + H(+)
- SABIO-RK 997: NAD+ + Methanol = NADH + H+ + Formaldehyde
- ModelSEED rxn00430 (methanol:NAD+ oxidoreductase; R00605; alcohol dehydrogenase (methanol); methanol dehydrogenase): NAD + Methanol = NADH + Formaldehyde + H+
- ModelSEED rxn38171 (METHANOL-DEHYDROGENASE-RXN.d; alcohol dehydrogenase (methanol); methanol dehydrogenase; methanol:NAD+ oxidoreductase): NAD + Methanol = NADH + Formaldehyde + H+
- VMH ALCD1: Nicotinamide adenine dinucleotide + methanol => h + Nicotinamide adenine dinucleotide - reduced + formaldehyde
